Organism: Homo sapiens
Source: UbiBrowser, known E3 ligase substrates

Substrates (1):
- PABPC1 (poly(A) binding protein cytoplasmic 1): PMID 34143182

E3 family: RING
E3 ubiquitin ligase: MKRN3 (makorin ring finger protein 3)
